Automatic matches of the figure's words to Homo sapiens gene names (unchecked): DLL1, LCT, FABP1, ATOH1, MUC2

Caption: Model for GATA regulation of Notch signaling in the intestine. During the process of epithelial cytodifferentiation within the intestine, a subset of progenitor cells stochastically loses Notch receptor expression and upregulates Dll1 expression thereby defining these cells as the secretory progenitors(). We propose that within the secretory progenitor population, GATA factors function to increase Dll1 expression thereby contributing to the overall high level of Dll1 characteristic of these cells. Interaction between DLL1 on secretory progenitors and Notch receptors on adjacent progenitors drives Notch signaling within neighboring cells, and such Notch-receiving progenitor cells generate enterocytes rather than secretory cells. Although GATA factors are present within the progenitor population as a whole, within Notch-receiving absorptive progenitors, activation of the Notch pathway results in repression of Dll1 expression (). Absorptive progenitors continue to express GATA factors and differentiate into mature enterocytes expressing markers including Lct and Fabp1. As secretory progenitors differentiate into mature goblet cells, expressing markers including Atoh1 and Muc2, GATA expression is lost. In the case of intestine from G4G6 dcKO embryos, we propose that loss of GATA factors dampens overall DLL1 levels in secretory progenitors. Therefore, there is less Notch ligand available to neighboring cells, and the balance between the absorptive and secretory cell lineages is altered to favor secretory cell fate. Moreover, loss of GATA factors in remaining absorptive progenitors results in abnormal enterocyte differentiation.
Paper: GATA4 and GATA6 regulate intestinal epithelial cytodifferentiation during development. Emily M. Walker, et al. Dev Biol. ;392(2):283-294. PMC4149467, Figure 6
Pathway figure: GATA regulation of Notch signaling in the intestine
